Pathway: Alzheimer disease - Homo sapiens (human) (part 2 of 2)
KEGG pathway hsa05010
Organism: Homo sapiens (human) (Eukaryotes > Animals > Mammals > Primates)

Genes:
* NDUFA6 (4700): NADH:ubiquinone oxidoreductase subunit A6 [K03950]
* NDUFA7 (4701): NADH:ubiquinone oxidoreductase subunit A7 [K03951]
* NDUFA8 (4702): NADH:ubiquinone oxidoreductase subunit A8 [K03952]
* NDUFA9 (4704): NADH:ubiquinone oxidoreductase subunit A9 [K03953]
* NDUFA10 (4705): NADH:ubiquinone oxidoreductase subunit A10 [K03954]
* NDUFAB1 (4706): NADH:ubiquinone oxidoreductase subunit AB1 [K03955]
* NDUFB1 (4707): NADH:ubiquinone oxidoreductase subunit B1 [K03957]
* NDUFB2 (4708): NADH:ubiquinone oxidoreductase subunit B2 [K03958]
* NDUFB3 (4709): NADH:ubiquinone oxidoreductase subunit B3 [K03959]
* NDUFB4 (4710): NADH:ubiquinone oxidoreductase subunit B4 [K03960]
* NDUFB5 (4711): NADH:ubiquinone oxidoreductase subunit B5 [K03961]
* NDUFB6 (4712): NADH:ubiquinone oxidoreductase subunit B6 [K03962]
* NDUFB7 (4713): NADH:ubiquinone oxidoreductase subunit B7 [K03963]
* NDUFB8 (4714): NADH:ubiquinone oxidoreductase subunit B8 [K03964]
* NDUFB9 (4715): NADH:ubiquinone oxidoreductase subunit B9 [K03965]
* NDUFB10 (4716): NADH:ubiquinone oxidoreductase subunit B10 [K03966]
* NDUFC1 (4717): NADH:ubiquinone oxidoreductase subunit C1 [K03967]
* NDUFC2 (4718): NADH:ubiquinone oxidoreductase subunit C2 [K03968]
* NDUFS1 (4719): NADH:ubiquinone oxidoreductase core subunit S1 [K03934; EC 7.1.1.2]
* NDUFS2 (4720): NADH:ubiquinone oxidoreductase core subunit S2 [K03935; EC 7.1.1.2]
* NDUFS3 (4722): NADH:ubiquinone oxidoreductase core subunit S3 [K03936; EC 7.1.1.2]
* NDUFV1 (4723): NADH:ubiquinone oxidoreductase core subunit V1 [K03942; EC 7.1.1.2]
* NDUFS4 (4724): NADH:ubiquinone oxidoreductase subunit S4 [K03937]
* NDUFS5 (4725): NADH:ubiquinone oxidoreductase subunit S5 [K03938]
* NDUFS6 (4726): NADH:ubiquinone oxidoreductase subunit S6 [K03939]
* NDUFS8 (4728): NADH:ubiquinone oxidoreductase core subunit S8 [K03941; EC 7.1.1.2]
* NDUFV2 (4729): NADH:ubiquinone oxidoreductase core subunit V2 [K03943; EC 7.1.1.2]
* NDUFV3 (4731): NADH:ubiquinone oxidoreductase subunit V3 [K03944]
* NFKB1 (4790): nuclear factor kappa B subunit 1 [K02580]
* NOS1 (4842): nitric oxide synthase 1 [K13240; EC 1.14.13.39]
* NOS2 (4843): nitric oxide synthase 2 [K13241; EC 1.14.13.39]
* ATP2A1 (487): ATPase sarcoplasmic/endoplasmic reticulum Ca2+ transporting 1 [K05853; EC 7.2.2.10]
* ATP2A2 (488): ATPase sarcoplasmic/endoplasmic reticulum Ca2+ transporting 2 [K05853; EC 7.2.2.10]
* ATP2A3 (489): ATPase sarcoplasmic/endoplasmic reticulum Ca2+ transporting 3 [K05853; EC 7.2.2.10]
* SLC11A2 (4891): solute carrier family 11 member 2 [K21398]
* NRAS (4893): NRAS proto-oncogene, GTPase [K07828]
* ATP5F1A (498): ATP synthase F1 subunit alpha [K02132]
* NOX4 (50507): NADPH oxidase 4 [K21423; EC 1.6.3.-]
* ATP5F1B (506): ATP synthase F1 subunit beta [K02133; EC 7.1.2.2]
* ATP5F1C (509): ATP synthase F1 subunit gamma [K02136]
* NDUFA13 (51079): NADH:ubiquinone oxidoreductase subunit A13 [K11353]
* APH1A (51107): aph-1A gamma-secretase subunit [K06172]
* ATP5F1D (513): ATP synthase F1 subunit delta [K02134]
* WNT16 (51384): Wnt family member 16 [K01558]
* ATP5F1E (514): ATP synthase F1 subunit epsilon [K02135]
* ATP5PB (515): ATP synthase peripheral stalk-membrane subunit b [K02127]
* ATP5MC1 (516): ATP synthase membrane subunit c locus 1 [K02128]
* ATP5MC2 (517): ATP synthase membrane subunit c locus 2 [K02128]
* ATP5MC3 (518): ATP synthase membrane subunit c locus 3 [K02128]
* CALML5 (51806): calmodulin like 5 [K02183]
* TUBA8 (51807): tubulin alpha 8 [K07374]
* ATP5PF (522): ATP synthase peripheral stalk subunit F6 [K02131]
* PIK3C3 (5289): phosphatidylinositol 3-kinase catalytic subunit type 3 [K00914; EC 2.7.1.137]
* PIK3CA (5290): phosphatidylinositol-4,5-bisphosphate 3-kinase catalytic subunit alpha [K00922; EC 2.7.1.153]
* PIK3CB (5291): phosphatidylinositol-4,5-bisphosphate 3-kinase catalytic subunit beta [K00922; EC 2.7.1.153]
* PIK3CD (5293): phosphatidylinositol-4,5-bisphosphate 3-kinase catalytic subunit delta [K00922; EC 2.7.1.153]
* PIK3R1 (5295): phosphoinositide-3-kinase regulatory subunit 1 [K02649]
* PIK3R2 (5296): phosphoinositide-3-kinase regulatory subunit 2 [K02649]
* PLCB2 (5330): phospholipase C beta 2 [K05858; EC 3.1.4.11]
* PLCB3 (5331): phospholipase C beta 3 [K05858; EC 3.1.4.11]
* PLCB4 (5332): phospholipase C beta 4 [K05858; EC 3.1.4.11]
* ATP5PO (539): ATP synthase peripheral stalk subunit OSCP [K02137]
* CYCS (54205): cytochrome c, somatic [K08738]
* WNT4 (54361): Wnt family member 4 [K00408]
* NDUFB11 (54539): NADH:ubiquinone oxidoreductase subunit B11 [K11351]
* PPID (5481): peptidylprolyl isomerase D [K05864; EC 5.2.1.8]
* WIPI1 (55062): WD repeat domain, phosphoinositide interacting 1 [K17908]
* ATG2B (55102): autophagy related 2B [K17906]
* PPP3CA (5530): protein phosphatase 3 catalytic subunit alpha [K04348; EC 3.1.3.16]
* PPP3CB (5532): protein phosphatase 3 catalytic subunit beta [K04348; EC 3.1.3.16]
* PPP3CC (5533): protein phosphatase 3 catalytic subunit gamma [K04348; EC 3.1.3.16]
* SLC39A9 (55334): solute carrier family 39 member 9 [K14715]
* PPP3R1 (5534): protein phosphatase 3 regulatory subunit B, alpha [K06268]
* PPP3R2 (5535): protein phosphatase 3 regulatory subunit B, beta [K06268]
* AMBRA1 (55626): autophagy and beclin 1 regulator 1 [K17985]
* SLC39A4 (55630): solute carrier family 39 member 4 [K14710]
* PSENEN (55851): presenilin enhancer, gamma-secretase subunit [K06170]
* MAPK1 (5594): mitogen-activated protein kinase 1 [K04371; EC 2.7.11.24]
* MAPK3 (5595): mitogen-activated protein kinase 3 [K04371; EC 2.7.11.24]
* NDUFA12 (55967): NADH:ubiquinone oxidoreductase subunit A12 [K11352]
* MAPK8 (5599): mitogen-activated protein kinase 8 [K04440; EC 2.7.11.24]
* MAPK9 (5601): mitogen-activated protein kinase 9 [K04440; EC 2.7.11.24]
* MAPK10 (5602): mitogen-activated protein kinase 10 [K04440; EC 2.7.11.24]
* MAP2K1 (5604): mitogen-activated protein kinase kinase 1 [K04368; EC 2.7.12.2]
* MAP2K2 (5605): mitogen-activated protein kinase kinase 2 [K04369; EC 2.7.12.2]
* MAP2K7 (5609): mitogen-activated protein kinase kinase 7 [K04431; EC 2.7.12.2]
* EIF2AK2 (5610): eukaryotic translation initiation factor 2 alpha kinase 2 [K16195; EC 2.7.11.1]
* PSEN1 (5663): presenilin 1 [K04505; EC 3.4.23.-]
* PSEN2 (5664): presenilin 2 [K04522; EC 3.4.23.-]
* PSMA1 (5682): proteasome 20S subunit alpha 1 [K02725; EC 3.4.25.1]
* PSMA2 (5683): proteasome 20S subunit alpha 2 [K02726; EC 3.4.25.1]
* PSMA3 (5684): proteasome 20S subunit alpha 3 [K02727; EC 3.4.25.1]
* PSMA4 (5685): proteasome 20S subunit alpha 4 [K02728; EC 3.4.25.1]
* PSMA5 (5686): proteasome 20S subunit alpha 5 [K02729; EC 3.4.25.1]
* PSMA6 (5687): proteasome 20S subunit alpha 6 [K02730; EC 3.4.25.1]
* PSMA7 (5688): proteasome 20S subunit alpha 7 [K02731; EC 3.4.25.1]
* PSMB1 (5689): proteasome 20S subunit beta 1 [K02732; EC 3.4.25.1]
* PSMB2 (5690): proteasome 20S subunit beta 2 [K02734; EC 3.4.25.1]
* COXFA4L2 (56901): cytochrome c oxidase hypoxia associated subunit FA4L2 [K03948]
* PSMB3 (5691): proteasome 20S subunit beta 3 [K02735; EC 3.4.25.1]
* PSMB4 (5692): proteasome 20S subunit beta 4 [K02736; EC 3.4.25.1]
* PSMB5 (5693): proteasome 20S subunit beta 5 [K02737; EC 3.4.25.1]
* PSMB6 (5694): proteasome 20S subunit beta 6 [K02738; EC 3.4.25.1]
* PSMB7 (5695): proteasome 20S subunit beta 7 [K02739; EC 3.4.25.1]
* PSMC1 (5700): proteasome 26S subunit, ATPase 1 [K03062]
* PSMC2 (5701): proteasome 26S subunit, ATPase 2 [K03061]
* PSMC3 (5702): proteasome 26S subunit, ATPase 3 [K03065]
* PSMC4 (5704): proteasome 26S subunit, ATPase 4 [K03063]
* PSMC5 (5705): proteasome 26S subunit, ATPase 5 [K03066]
* PSMC6 (5706): proteasome 26S subunit, ATPase 6 [K03064]
* PSMD1 (5707): proteasome 26S subunit, non-ATPase 1 [K03032]
* PSMD2 (5708): proteasome 26S subunit ubiquitin receptor, non-ATPase 2 [K03028]
* PSMD3 (5709): proteasome 26S subunit, non-ATPase 3 [K03033]
* PSMD4 (5710): proteasome 26S subunit ubiquitin receptor, non-ATPase 4 [K03029]
* PSMD7 (5713): proteasome 26S subunit, non-ATPase 7 [K03038]
* PSMD8 (5714): proteasome 26S subunit, non-ATPase 8 [K03031]
* RTN4 (57142): reticulon 4 [K20720]
* PSMD9 (5715): proteasome 26S subunit, non-ATPase 9 [K06693]
* PSMD11 (5717): proteasome 26S subunit, non-ATPase 11 [K03036]
* PSMD12 (5718): proteasome 26S subunit, non-ATPase 12 [K03035]
* SLC39A10 (57181): solute carrier family 39 member 10 [K14716]
* PSMD13 (5719): proteasome 26S subunit, non-ATPase 13 [K03039]
* BAD (572): BCL2 associated agonist of cell death [K02158]
* PTGS2 (5743): prostaglandin-endoperoxide synthase 2 [K11987; EC 1.14.99.1]
* RAF1 (5894): Raf-1 proto-oncogene, serine/threonine kinase [K04366; EC 2.7.11.1]
* RELA (5970): RELA proto-oncogene, NF-kB subunit [K04735]
* ATG101 (60673): autophagy related 101 [K19730]
* RYR3 (6263): ryanodine receptor 3 [K04963]
* BID (637): BH3 interacting domain death agonist [K04726]
* SDHA (6389): succinate dehydrogenase complex flavoprotein subunit A [K00234; EC 1.3.5.1]
* SDHB (6390): succinate dehydrogenase complex iron sulfur subunit B [K00235; EC 1.3.5.1]
* SDHC (6391): succinate dehydrogenase complex subunit C [K00236]
* SDHD (6392): succinate dehydrogenase complex subunit D [K00237]
* SLC39A8 (64116): solute carrier family 39 member 8 [K14714]
* KLC2 (64837): kinesin light chain 2 [K10407]
* SNCA (6622): synuclein alpha [K04528]
* BRAF (673): B-Raf proto-oncogene, serine/threonine kinase [K04365; EC 2.7.11.1]
* ADAM17 (6868): ADAM metallopeptidase domain 17 [K06059; EC 3.4.24.86]
* TNF (7124): tumor necrosis factor [K03156]
* TNFRSF1A (7132): TNF receptor superfamily member 1A [K03158]
* TRAF2 (7186): TNF receptor associated factor 2 [K03173; EC 2.3.2.27]
* TUBA4A (7277): tubulin alpha 4a [K07374]
* TUBA3C (7278): tubulin alpha 3c [K07374]
* TUBB2A (7280): tubulin beta 2A class IIa [K07375]
* UQCRB (7381): ubiquinol-cytochrome c reductase binding protein [K00417]
* UQCRC1 (7384): ubiquinol-cytochrome c reductase core protein 1 [K00414]
* UQCRC2 (7385): ubiquinol-cytochrome c reductase core protein 2 [K00415]
* UQCRFS1 (7386): ubiquinol-cytochrome c reductase, Rieske iron-sulfur polypeptide 1 [K00411; EC 7.1.1.8]
* UQCRH (7388): ubiquinol-cytochrome c reductase hinge protein [K00416]
* VDAC1 (7416): voltage dependent anion channel 1 [K05862]
* VDAC2 (7417): voltage dependent anion channel 2 [K15040]
* VDAC3 (7419): voltage dependent anion channel 3 [K15041]
* WNT1 (7471): Wnt family member 1 [K03209]
* WNT2 (7472): Wnt family member 2 [K00182]
* WNT3 (7473): Wnt family member 3 [K00312]
* WNT5A (7474): Wnt family member 5A [K00444]
* WNT6 (7475): Wnt family member 6 [K00445]
* WNT7A (7476): Wnt family member 7A [K00572]
* WNT7B (7477): Wnt family member 7B [K00572]
* WNT8A (7478): Wnt family member 8A [K00714]
* WNT8B (7479): Wnt family member 8B [K00714]
* WNT10B (7480): Wnt family member 10B [K01357]
* WNT11 (7481): Wnt family member 11 [K01384]
* WNT2B (7482): Wnt family member 2B [K00182]
* WNT9A (7483): Wnt family member 9A [K01064]
* WNT9B (7484): Wnt family member 9B [K01064]
* XBP1 (7494): X-box binding protein 1 [K09027]
* CACNA1C (775): calcium voltage-gated channel subunit alpha1 C [K04850]
* CACNA1D (776): calcium voltage-gated channel subunit alpha1 D [K04851]
* CACNA1F (778): calcium voltage-gated channel subunit alpha1 F [K04853]
* CACNA1S (779): calcium voltage-gated channel subunit alpha1 S [K04857]
* TUBA1A (7846): tubulin alpha 1a [K07374]
* FZD5 (7855): frizzled class receptor 5 [K02375]
* SLC39A7 (7922): solute carrier family 39 member 7 [K14713]
* FZD3 (7976): frizzled class receptor 3 [K02329]
* SEM1 (7979): SEM1 26S proteasome subunit [K10881]
* TUBAL3 (79861): tubulin alpha like 3 [K07374]
* TUBA4B (80086): tubulin alpha 4b [K07374]
* CALM1 (801): calmodulin 1 [K02183]
* WNT10A (80326): Wnt family member 10A [K01357]
* CALM2 (805): calmodulin 2 [K02183]
* CALM3 (808): calmodulin 3 [K02183]
* CALML3 (810): calmodulin like 3 [K02183]
* TUBB1 (81027): tubulin beta 1 class VI [K07375]
* WNT5B (81029): Wnt family member 5B [K00444]
* CAPN1 (823): calpain 1 [K01367; EC 3.4.22.52]
* CAPN2 (824): calpain 2 [K03853; EC 3.4.22.53]
* AXIN1 (8312): axin 1 [K02157]
* AXIN2 (8313): axin 2 [K04385]
* FZD1 (8321): frizzled class receptor 1 [K02432]
* FZD4 (8322): frizzled class receptor 4 [K02354]
* FZD6 (8323): frizzled class receptor 6 [K02376]
* FZD7 (8324): frizzled class receptor 7 [K02432]
* FZD8 (8325): frizzled class receptor 8 [K02375]
* FZD9 (8326): frizzled class receptor 9 [K02842]
* SLC25A31 (83447): solute carrier family 25 member 31 [K05863]
* APH1B (83464): aph-1B gamma-secretase subunit [K06172]
* CASP3 (836): caspase 3 [K02187; EC 3.4.22.56]
* CASP7 (840): caspase 7 [K04397; EC 3.4.22.60]
* ULK1 (8408): unc-51 like autophagy activating kinase 1 [K08269, K21357; EC 2.7.11.1, 2.7.11.1]
* CASP8 (841): caspase 8 [K04398; EC 3.4.22.61]
* CASP9 (842): caspase 9 [K04399; EC 3.4.22.62]
* TUBB6 (84617): tubulin beta 6 class V [K07375]
* COX4I2 (84701): cytochrome c oxidase subunit 4I2 [K02263]
* IRS4 (8471): insulin receptor substrate 4 [K17446]
* TUBA1C (84790): tubulin alpha 1c [K07374]
* PIK3R3 (8503): phosphoinositide-3-kinase regulatory subunit 3 [K02649]
* IKBKG (8517): inhibitor of nuclear factor kappa B kinase regulatory subunit gamma [K07210]
* IRS2 (8660): insulin receptor substrate 2 [K07187]
* BECN1 (8678): beclin 1 [K08334]
* FADD (8772): Fas associated via death domain [K02373]
* CDK5R1 (8851): cyclin dependent kinase 5 regulatory subunit 1 [K11716]
* NAE1 (8883): NEDD8 activating enzyme E1 subunit 1 [K04532]
* WNT3A (89780): Wnt family member 3A [K00312]
* CHRFAM7A (89832): CHRNA7 (exons 5-10) and FAM7A (exons A-E) fusion [K04809]
* KLC4 (89953): kinesin light chain 4 [K10407]
* MCU (90550): mitochondrial calcium uniporter [K20858]
* SLC39A13 (91252): solute carrier family 39 member 13 [K14719]
* COX7A2L (9167): cytochrome c oxidase subunit 7A2 like [K02270]
* CALML4 (91860): calmodulin like 4 [K02183]
* COX5A (9377): cytochrome c oxidase subunit 5A [K02264]
* EIF2AK3 (9451): eukaryotic translation initiation factor 2 alpha kinase 3 [K08860; EC 2.7.11.1]
* ULK2 (9706): unc-51 like autophagy activating kinase 2 [K08269; EC 2.7.11.1]
* ATG13 (9776): autophagy related 13 [K08331]
* RB1CC1 (9821): RB1 inducible coiled-coil 1 [K17589]
* PSMD6 (9861): proteasome 26S subunit, non-ATPase 6 [K03037]

Compounds on the reference map, across all species:
Hydrogen peroxide; Zinc cation; Copper; Calcium cation; Nitric oxide; Superoxide; D-myo-Inositol 1,4,5-trisphosphate; Hg; 1-Phosphatidyl-1D-myo-inositol 3-phosphate; Phosphatidylinositol-3,4,5-trisphosphate; Fe2+; Amyloid beta protein 40; Amyloid beta protein 42; Peroxynitrite; Manganese(2+); [Protein]-N(epsilon)-(carboxymethyl)lysine; [Protein]-N(epsilon)-(carboxyethyl)lysine; [Protein]-pyrraline; [Protein]-pentosidine

Network elements:
* Mutation-caused aberrant Abeta to AGE-RAGE signaling pathway (N00996): APP* -> Abeta -> AGER -> RAS -> RAF -> MEK -> ERK -> NFKB => (TNF,IL6,NOS2)
* Mutation-caused aberrant Abeta to electron transfer in Complex I (N00997): APP* -> Abeta -> CHRNA7 -> Ca2+ -> CAPN -> CDK5R1 -- CDK5 -> MAPT -| CxI -> Q
* Mutation-caused aberrant Abeta to electron transfer in Complex IV (N00999): APP* -> Abeta -| CxIV -> H2O
* Mutation-caused aberrant Abeta to mAchR-Ca2+ -apoptotic pathway (N01001): APP* -> Abeta -> mAChR -> GNAQ -> PLCB -> IP3 -> ITPR -> Ca2+ -- MCU -> Ca2+(mito) -- MPTP -> CYCS
* Mutation-caused aberrant Abeta to mGluR5-Ca2+ -apoptotic pathway (N01002): APP* -> Abeta -> GRM5 -> GNAQ -> PLCB -> IP3 -> ITPR -> Ca2+ -- MCU -> Ca2+(mito) -- MPTP -> CYCS == APAF1 -> CASP9 -> CASP3
* Mutation-caused aberrant Abeta to transport of calcium (N01003): APP* -> Abeta -> NMDAR -> Ca2+ -- MCU -> Ca2+(mito) -- MPTP -> CYCS
* Mutation-caused aberrant Abeta to VGCC-Ca2+ -apoptotic pathway (N01004): APP* -> Abeta -> VGCC(L-type) -> Ca2+ -- MCU -> Ca2+(mito) -- MPTP -> CYCS
* Mutation-caused aberrant Abeta to crosstalk between extrinsic and intrinsic apoptotic pathways (N01005): APP* -> Abeta -> FAS -> FADD -> CASP8 -> BID -> (BAX,BAK1) -> CYCS == APAF1 -> CASP9 -> CASP3
* Mutation-caused aberrant Abeta to VGCC-Ca2+ -apoptotic pathway (N01006): APP* -> Abeta -> PPID -> MPTP -> CYCS
* Mutation-caused aberrant PSEN to mGluR5-Ca2+ -apoptotic pathway (N01007): (PSEN1*,PSEN2*) -> RYR3 -> Ca2+ -- MCU -> Ca2+(mito) -- MPTP -> CYCS == APAF1 -> CASP9 -> (CASP3,CASP7)
* Mutation-caused aberrant PSEN1 to mGluR5-Ca2+ -apoptotic pathway (N01008): PSEN1* -> ITPR -> Ca2+ -- MCU -> Ca2+(mito) -- MPTP -> CYCS
* Mutation-caused aberrant PSEN1 to PERK-ATF4 signaling pathway (N01010): PSEN1* -| EIF2AK3 -> EIF2S1 -> ATF4 => DDIT3
* Mutation-caused aberrant PSEN1 to IRE1a-XBP1 signaling pathway (N01012): PSEN1* -| ERN1 -> XBP1
* Mutation-caused aberrant Abeta to IRE1a-JNK signaling pathway (N01014): APP* -> Abeta -> MAP3K5 -> MAP2K7 -> JNK
* Mutation-caused aberrant PSEN1 to ATF6-mediated transcription (N01016): PSEN1* -| ATF6 => (DDIT3,XBP1)
* Mutation-caused aberrant PSEN1 to anterograde axonal transport (N01017): PSEN1* -> GSK3B -| (KIF5+KLC)
* Mutation-caused aberrant Abeta to anterograde axonal transport (N01018): APP* -> Abeta -> CHRNA7 -> Ca2+ -> CAPN -> CDK5R1 == CDK5 -> MAPT -| (TUBA+TUBB)
* Mutation-caused aberrant Abeta to 26S proteasome-mediated protein degradation (N01060): APP* -> Abeta -| 26S
* Manganese to electron transfer in Complex II (N01402): Mn2+ -| CxII -> QH2
* Zn to anterograde axonal transport (N01403): Zn2+ -> GSK3B -> MAPT -| (TUBA+TUBB)
* Iron to anterograde axonal transport (N01414): Fe2+ -> CDK5 -> MAPT -| (TUBA+TUBB)
* Mercury to NEP-mediated Abeta degradation (N01416): Hg -| NEP

Diseases:
* Alzheimer disease; Dementia due to Alzheimer disease (H00056)

Drugs:
* Memantine hydrochloride (JAN/USP); Memantine (INN); Begacestat (USAN/INN); Tarenflurbil (USAN/INN); Semagacestat (USAN/INN); Avagacestat (USAN); Verubecestat (JAN/USAN/INN); Lanabecestat (USAN/INN); Lanabecestat camsylate (USAN); Flortaucipir F 18 (USAN); Gosuranemab (USAN); Hydromethylthionine mesylate (USAN); Hydromethylthionine (USAN/INN); Atabecestat (USAN/INN); Elenbecestat (JAN/USAN); Zagotenemab (USAN); Lecanemab (USAN); Semorinemab (USAN/INN); Umibecestat (USAN/INN); Tilavonemab (USAN/INN); Bepranemab (USAN/INN); Nevadistinel (USAN); Posdinemab (USAN/INN); Etalanetug (USAN); Sabirnetug (USAN/INN); Usilnetug (USAN/INN); Nivegacetor (USAN/INN)

Related pathways:
* Oxidative phosphorylation; Proteasome; Calcium signaling pathway; Autophagy - animal; Protein processing in endoplasmic reticulum; Apoptosis; Wnt signaling pathway; Insulin signaling pathway; AGE-RAGE signaling pathway in diabetic complications

References:
* Dickson DW. Apoptotic mechanisms in Alzheimer neurofibrillary degeneration: cause or effect? J Clin Invest 114:23-7 (2004) doi:10.1172/JCI22317
* Takuma K et al. Mitochondrial dysfunction, endoplasmic reticulum stress, and apoptosis in Alzheimer's disease. J Pharmacol Sci 97:312-6 (2005) doi:10.1254/jphs.CPJ04006X
* Bezprozvanny I and Mattson MP. Neuronal calcium mishandling and the pathogenesis of Alzheimer's disease. Trends Neurosci 31:454-63 (2008) doi:10.1016/j.tins.2008.06.005
* Holscher C. Possible causes of Alzheimer's disease: amyloid fragments, free radicals, and calcium homeostasis. Neurobiol Dis 5:129-41 (1998) PMID:9848086
* Bojarski L et al. Calcium dysregulation in Alzheimer's disease. Neurochem Int 52:621-33 (2008) doi:10.1016/j.neuint.2007.10.002
* Kondratskyi A et al. Ion channels in the regulation of apoptosis. Biochim Biophys Acta 1848:2532-46 (2015) doi:10.1016/j.bbamem.2014.10.030
* Popugaeva E et al. Dysregulation of Intracellular Calcium Signaling in Alzheimer's Disease. Antioxid Redox Signal 29:1176-1188 (2018) doi:10.1089/ars.2018.7506
* Tan Y et al. Calcium channel blockers and Alzheimer's disease. Neural Regen Res 7:137-40 (2012) doi:10.3969/j.issn.1673-5374.2012.02.010
* Small DH et al. Alzheimer's disease and Abeta toxicity: from top to bottom. Nat Rev Neurosci 2:595-8 (2001) doi:10.1038/35086072
* Parihar MS and Hemnani T. Alzheimer's disease pathogenesis and therapeutic interventions. J Clin Neurosci 11:456-67 (2004) doi:10.1016/j.jocn.2003.12.007
* Cowburn RF et al. Presenilin-mediated signal transduction. Physiol Behav 92:93-7 (2007) doi:10.1016/j.physbeh.2007.05.053
* Honarnejad K and Herms J. Presenilins: role in calcium homeostasis. Int J Biochem Cell Biol 44:1983-6 (2012) doi:10.1016/j.biocel.2012.07.019
* Supnet C and Bezprozvanny I. Presenilins function in ER calcium leak and Alzheimer's disease pathogenesis. Cell Calcium 50:303-9 (2011) doi:10.1016/j.ceca.2011.05.013
* Hauptmann S et al. Mitochondrial dysfunction in sporadic and genetic Alzheimer's disease. Exp Gerontol 41:668-73 (2006) doi:10.1016/j.exger.2006.03.012
* Chen Y et al. APP-BP1 mediates APP-induced apoptosis and DNA synthesis and is increased in Alzheimer's disease brain. J Cell Biol 163:27-33 (2003) doi:10.1083/jcb.200304003
* Eckert A et al. March separate, strike together--role of phosphorylated TAU in mitochondrial dysfunction in Alzheimer's disease. Biochim Biophys Acta 1842:1258-66 (2014) doi:10.1016/j.bbadis.2013.08.013
* Strickland MR and Holtzman DM. Dr. Jekyll and Mr. Hyde: ApoE explains opposing effects of neuronal LRP1. J Clin Invest 129:969-971 (2019) doi:10.1172/JCI127578
* Ivins KJ et al. Neuronal apoptosis induced by beta-amyloid is mediated by caspase-8. Neurobiol Dis 6:440-9 (1999) doi:10.1006/nbdi.1999.0268
* Sushma and Mondal AC. Role of GPCR signaling and calcium dysregulation in Alzheimer's disease. Mol Cell Neurosci 101:103414 (2019) doi:10.1016/j.mcn.2019.103414
* Sanz-Blasco S et al. Mitochondrial Ca2+ overload underlies Abeta oligomers neurotoxicity providing an unexpected mechanism of neuroprotection by NSAIDs. PLoS One 3:e2718 (2008) doi:10.1371/journal.pone.0002718
* Mattson MP. ER calcium and Alzheimer's disease: in a state of flux. Sci Signal 3:pe10 (2010) doi:10.1126/scisignal.3114pe10
* Lee SY et al. PS2 mutation increases neuronal cell vulnerability to neurotoxicants through activation of caspase-3 by enhancing of ryanodine receptor-mediated calcium release. FASEB J 20:151-3 (2006) doi:10.1096/fj.05-4017fje;1
* Katayama T et al. Disturbed activation of endoplasmic reticulum stress transducers by familial Alzheimer's disease-linked presenilin-1 mutations. J Biol Chem 276:43446-54 (2001) doi:10.1074/jbc.M104096200
* Lane-Donovan C and Herz J. ApoE, ApoE Receptors, and the Synapse in Alzheimer's Disease. Trends Endocrinol Metab 28:273-284 (2017) doi:10.1016/j.tem.2016.12.001
* Wasser CR and Herz J. Reelin: Neurodevelopmental Architect and Homeostatic Regulator of Excitatory Synapses. J Biol Chem 292:1330-1338 (2017) doi:10.1074/jbc.R116.766782
* Lilja AM et al. Functional interactions of fibrillar and oligomeric amyloid-beta with alpha7 nicotinic receptors in Alzheimer's disease. J Alzheimers Dis 23:335-47 (2011) doi:10.3233/JAD-2010-101242
* Anastasio TJ. Computational identification of potential multitarget treatments for ameliorating the adverse effects of amyloid-beta on synaptic plasticity. Front Pharmacol 5:85 (2014) doi:10.3389/fphar.2014.00085
* Vargas LM et al. Amyloid-beta oligomers synaptotoxicity: The emerging role of EphA4/c-Abl signaling in Alzheimer's disease. Biochim Biophys Acta Mol Basis Dis 1864:1148-1159 (2018) doi:10.1016/j.bbadis.2018.01.023
* Tu S et al. Oligomeric Abeta-induced synaptic dysfunction in Alzheimer's disease. Mol Neurodegener 9:48 (2014) doi:10.1186/1750-1326-9-48
* Palomer E et al. Wnt Signaling Deregulation in the Aging and Alzheimer's Brain. Front Cell Neurosci 13:227 (2019) doi:10.3389/fncel.2019.00227
* Vallee A and Lecarpentier Y. Alzheimer Disease: Crosstalk between the Canonical Wnt/Beta-Catenin Pathway and PPARs Alpha and Gamma. Front Neurosci 10:459 (2016) doi:10.3389/fnins.2016.00459
* Origlia N et al. MAPK, beta-amyloid and synaptic dysfunction: the role of RAGE. Expert Rev Neurother 9:1635-45 (2009) doi:10.1586/ern.09.107
* Srikanth V et al. Advanced glycation endproducts and their receptor RAGE in Alzheimer's disease. Neurobiol Aging 32:763-77 (2011) doi:10.1016/j.neurobiolaging.2009.04.016
* Pigino G et al. Alzheimer's presenilin 1 mutations impair kinesin-based axonal transport. J Neurosci 23:4499-508 (2003) doi:10.1523/JNEUROSCI.23-11-04499.2003
* Roy S et al. Axonal transport defects: a common theme in neurodegenerative diseases. Acta Neuropathol 109:5-13 (2005) doi:10.1007/s00401-004-0952-x
* Ferreira ST et al. Soluble amyloid-beta oligomers as synaptotoxins leading to cognitive impairment in Alzheimer's disease. Front Cell Neurosci 9:191 (2015) doi:10.3389/fncel.2015.00191
* De Felice FG et al. How does brain insulin resistance develop in Alzheimer's disease? Alzheimers Dement 10:S26-32 (2014) doi:10.1016/j.jalz.2013.12.004
* Bedse G et al. Aberrant insulin signaling in Alzheimer's disease: current knowledge. Front Neurosci 9:204 (2015) doi:10.3389/fnins.2015.00204
* Funderburk SF et al. Cell "self-eating" (autophagy) mechanism in Alzheimer's disease. Mt Sinai J Med 77:59-68 (2010) doi:10.1002/msj.20161
